CIAPIN1 (cytokine induced apoptosis inhibitor 1)
Signalling relations curated in SPIKE. Organism: Homo sapiens.

- Interacts with: GLRX3 (IP) [PMID 16189514]